One subsystem of iJR904, a genome-scale metabolic model of Escherichia coli str. K-12 substr. MG1655: 135 reactions and 115 genes.

1. 4-amino-2-methyl-5-phosphomethylpyrimidine synthetase
   5-amino-1-(5-phospho-D-ribosyl)imidazole + H2O → 4-Amino-2-methyl-5-phosphomethylpyrimidine + 2 Formate + 4 H+  (cytosol)
   Genes: thiC [b3994]

2. Phosphomethylpyrimidine kinase, EC 2.7.4.7
   4-Amino-2-methyl-5-phosphomethylpyrimidine + ATP → 2-Methyl-4-amino-5-hydroxymethylpyrimidine diphosphate + ADP  (cytosol)
   Genes: thiD [b2103]

3. Thiamine-phosphate diphosphorylase, EC 2.5.1.3
   2-Methyl-4-amino-5-hydroxymethylpyrimidine diphosphate + 4-Methyl-5-(2-phosphoethyl)-thiazole + H+ → Diphosphate + Thiamin monophosphate  (cytosol)
   Genes: thiE [b3993]

4. Thiamine kinase, EC 2.7.1.89
   ATP + Thiamin ⇌ ADP + H+ + Thiamin monophosphate  (cytosol)

5. Thiamine-phosphate kinase, EC 2.7.4.16
   ATP + Thiamin monophosphate ⇌ ADP + Thiamine diphosphate  (cytosol)
   Genes: thiL [b0417]

6. 2-oxoglutarate decarboxylase, EC 4.1.1.71
   2-Oxoglutarate + H+ + Thiamine diphosphate → CO2 + Succinate semialdehyde-thiamin diphosphate anion  (cytosol)
   Genes: menD [b2264]

7. 2-succinyl-6-hydroxy-2,4-cyclohexadiene 1-carboxylate synthase
   Isochorismate + Succinate semialdehyde-thiamin diphosphate anion → 2-Succinyl-6-hydroxy-2,4-cyclohexadiene-1-carboxylate + Pyruvate + Thiamine diphosphate  (cytosol)
   Genes: menD [b2264]

8. O-succinylbenzoate-CoA synthase, EC 4.2.1.113
   2-Succinyl-6-hydroxy-2,4-cyclohexadiene-1-carboxylate → H2O + O-Succinylbenzoate  (cytosol)
   Genes: menC [b2261]

9. O-succinylbenzoate-CoA ligase, EC 6.2.1.26
   ATP + CoA + O-Succinylbenzoate → AMP + Diphosphate + O-Succinylbenzoyl-CoA  (cytosol)
   Genes: menE [b2260]

10. Naphthoate synthase, EC 4.1.3.36
   O-Succinylbenzoyl-CoA → CoA + 1,4-Dihydroxy-2-naphthoate  (cytosol)
   Genes: menB [b2262]

11. 1,4-dihydroxy-2-naphthoate octaprenyltransferase
   1,4-Dihydroxy-2-naphthoate + All-trans-Octaprenyl diphosphate → 2-Demethylmenaquinone 8 + CO2 + H+ + Diphosphate  (cytosol)
   Genes: menA [b3930]

12. S-adenosylmethione:2-demethylmenaquinone methyltransferase
   2-Demethylmenaquinone 8 + S-Adenosyl-L-methionine → S-Adenosyl-L-homocysteine + H+ + Menaquinone 8  (cytosol)
   Genes: rraA [b3929]

13. L-aspartate oxidase
   L-Aspartate + Menaquinone 8 → Iminoaspartate + Menaquinol 8  (cytosol)
   Genes: nadB [b2574]

14. Quinolinate synthase, EC 2.5.1.72
   Dihydroxyacetone phosphate + Iminoaspartate → 2 H2O + H+ + Phosphate + Quinolinate  (cytosol)
   Genes: nadA [b0750]

15. Nicotinate-nucleotide diphosphorylase (carboxylating), EC 2.4.2.19
   2 H+ + 5-Phospho-alpha-D-ribose 1-diphosphate + Quinolinate → CO2 + Nicotinate D-ribonucleotide + Diphosphate  (cytosol)
   Genes: nadC [b0109]

16. Nicotinate-nucleotide dimethylbenzimidazole phosphoribosyltransferase, EC 2.4.2.21
   5,6-Dimethylbenzimidazole + Nicotinate D-ribonucleotide → N1-(5-Phospho-alpha-D-ribosyl)-5,6-dimethylbenzimidazole + H+ + Nicotinate  (cytosol)
   Genes: cobT [b1991]

17. Alpha-ribazole 5-phosphate phosphatase, EC 3.1.3.73
   N1-(5-Phospho-alpha-D-ribosyl)-5,6-dimethylbenzimidazole + H2O → Phosphate + N1-(alpha-D-ribosyl)-5,6-dimethylbenzimidazole  (cytosol)
   Genes: cobC [b0638]

18. Adenosylcobalamin 5'-phosphate synthase, EC 2.7.8.26
   Adenosine-GDP-cobinamide + N1-(alpha-D-ribosyl)-5,6-dimethylbenzimidazole → Adenosylcobalamin + GMP + H+  (cytosol)
   Genes: cobS [b1992]

19. Cob(I)alamin adenosyltransferase, EC 2.5.1.17
   ATP + Cob(I)alamin + H2O ⇌ Adenosylcobalamin + Phosphate + Diphosphate  (cytosol)
   Genes: btuR [b1270]

20. Nicotinic acid mononucleotide pyrophosphorylase, EC 6.3.4.21
   ATP + H2O + Nicotinate + 5-Phospho-alpha-D-ribose 1-diphosphate → ADP + Nicotinate D-ribonucleotide + Phosphate + Diphosphate  (cytosol)
   Genes: pncB [b0931]

21. Nicotinate-nucleotide adenylyltransferase, EC 2.7.7.18, 2.7.7.1
   ATP + H+ + Nicotinate D-ribonucleotide → Deamino-NAD+ + Diphosphate  (cytosol)
   Genes: nadD [b0639]

22. NAD synthase (nh3), EC 6.3.5.1, 6.3.1.5
   ATP + Deamino-NAD+ + Ammonium → AMP + H+ + NAD+ + Diphosphate  (cytosol)
   Genes: nadE [b1740]

23. 1-deoxy-D-xylulose 5-phosphate synthase, EC 2.2.1.7
   Glyceraldehyde 3-phosphate + H+ + Pyruvate → CO2 + 1-deoxy-D-xylulose 5-phosphate  (cytosol)
   Genes: dxs [b0420]

24. 1-deoxy-D-xylulose reductoisomerase, EC 1.1.1.267
   1-deoxy-D-xylulose 5-phosphate + H+ + NADPH → 2-C-methyl-D-erythritol 4-phosphate + NADP+  (cytosol)
   Genes: dxr [b0173]

25. 2-C-methyl-D-erythritol 4-phosphate cytidylyltransferase, EC 2.7.7.60
   2-C-methyl-D-erythritol 4-phosphate + CTP + H+ → 4-(cytidine 5'-diphospho)-2-C-methyl-D-erythritol + Diphosphate  (cytosol)
   Genes: ispD [b2747]

26. 4-(cytidine 5'-diphospho)-2-C-methyl-D-erythritol kinase, EC 2.7.1.148
   4-(cytidine 5'-diphospho)-2-C-methyl-D-erythritol + ATP → 2-phospho-4-(cytidine 5'-diphospho)-2-C-methyl-D-erythritol + ADP + H+  (cytosol)
   Genes: ispE [b1208]

27. 2-C-methyl-D-erythritol 2,4-cyclodiphosphate synthase, EC 4.6.1.12
   2-phospho-4-(cytidine 5'-diphospho)-2-C-methyl-D-erythritol → 2-C-methyl-D-erythritol 2,4-cyclodiphosphate + CMP  (cytosol)
   Genes: ispF [b2746]

28. 2C-methyl-D-erythritol 2,4 cyclodiphosphate dehydratase
   2-C-methyl-D-erythritol 2,4-cyclodiphosphate + H+ → 1-hydroxy-2-methyl-2-(E)-butenyl 4-diphosphate + H2O  (cytosol)
   Genes: ispG [b2515]

29. 1-hydroxy-2-methyl-2-(E)-butenyl 4-diphosphate reductase (dmpp), EC 1.17.1.2
   1-hydroxy-2-methyl-2-(E)-butenyl 4-diphosphate + H+ + NADH → Dimethylallyl diphosphate + H2O + NAD+  (cytosol)
   Genes: ispH [b0029]

30. Dimethylallyltranstransferase, EC 2.5.1.1
   Dimethylallyl diphosphate + Isopentenyl diphosphate → Geranyl diphosphate + Diphosphate  (cytosol)
   Genes: ispA [b0421]

31. Geranyltranstransferase, EC 2.5.1.10
   Geranyl diphosphate + Isopentenyl diphosphate → Farnesyl diphosphate + Diphosphate  (cytosol)
   Genes: ispA [b0421]

32. Heme O synthase, EC 2.5.1.-
   Farnesyl diphosphate + H2O + Protoheme → Heme O + Diphosphate  (cytosol)
   Genes: cyoE [b0428]

33. Octaprenyl pyrophosphate synthase, EC 2.5.1.90
   Farnesyl diphosphate + 5 Isopentenyl diphosphate → All-trans-Octaprenyl diphosphate + 5 Diphosphate  (cytosol)
   Genes: ispB [b3187]

34. Hydroxybenzoate octaprenyltransferase, EC 2.5.1.39
   4-Hydroxybenzoate + All-trans-Octaprenyl diphosphate → 3-Octaprenyl-4-hydroxybenzoate + Diphosphate  (cytosol)
   Genes: ubiA [b4040]

35. Octaprenyl-hydroxybenzoate decarboxylase, EC 4.1.1.98
   3-Octaprenyl-4-hydroxybenzoate + H+ → 2-Octaprenylphenol + CO2  (cytosol)
   Genes: ubiD [b3843] or ubiX [b2311]

36. 2-Octaprenylphenol hydroxylase
   2-Octaprenylphenol + 0.5 O2 → 2-Octaprenyl-6-hydroxyphenol  (cytosol)
   Genes: ubiB [b3835]

37. 2-octaprenyl-6-hydroxyphenol methylase, EC 2.1.1.222
   2-Octaprenyl-6-hydroxyphenol + S-Adenosyl-L-methionine → 2-Octaprenyl-6-methoxyphenol + S-Adenosyl-L-homocysteine + H+  (cytosol)
   Genes: ubiG [b2232]

38. 2-octaprenyl-6-methoxyphenol hydroxylase
   2-Octaprenyl-6-methoxyphenol + 0.5 O2 → 2-Octaprenyl-6-methoxy-1,4-benzoquinol  (cytosol)
   Genes: ubiH [b2907]

39. 2-Octaprenyl-6-methoxy-benzoquinol methylase, EC 2.1.1.201
   2-Octaprenyl-6-methoxy-1,4-benzoquinol + S-Adenosyl-L-methionine → 2-Octaprenyl-3-methyl-6-methoxy- 1,4-benzoquinol + S-Adenosyl-L-homocysteine + H+  (cytosol)
   Genes: ubiE [b3833]

40. 2-Octaprenyl-3-methyl-6-methoxy-1,4-benzoquinol hydroxylase
   2-Octaprenyl-3-methyl-6-methoxy- 1,4-benzoquinol + 0.5 O2 → 2-Octaprenyl-3-methyl-5-hydroxy-6-methoxy-1,4-benzoquinol  (cytosol)
   Genes: ubiF [b0662]

41. 3-Dimethylubiquinonol 3-methyltransferase, EC 2.1.1.64
   2-Octaprenyl-3-methyl-5-hydroxy-6-methoxy-1,4-benzoquinol + S-Adenosyl-L-methionine → S-Adenosyl-L-homocysteine + H+ + Ubiquinol-8  (cytosol)
   Genes: ubiG [b2232]

42. Undecaprenyl diphosphate synthase, EC 2.5.1.31
   Farnesyl diphosphate + 8 Isopentenyl diphosphate → 8 Diphosphate + Undecaprenyl diphosphate  (cytosol)
   Genes: ispU [b0174]

43. 1-hydroxy-2-methyl-2-(E)-butenyl 4-diphosphate reductase (ipdp), EC 1.17.1.2
   1-hydroxy-2-methyl-2-(E)-butenyl 4-diphosphate + H+ + NADH → H2O + Isopentenyl diphosphate + NAD+  (cytosol)
   Genes: ispH [b0029]

44. Isopentenyl-diphosphate D-isomerase, EC 5.3.3.2
   Isopentenyl diphosphate → Dimethylallyl diphosphate  (cytosol)
   Genes: idi [b2889]

45. Pyridoxine 5'-phosphate synthase
   1-deoxy-D-xylulose 5-phosphate + NAD+ + O-Phospho-4-hydroxy-L-threonine → CO2 + 2 H2O + H+ + NADH + Pyridoxine 5'-phosphate + Phosphate  (cytosol)
   Genes: pdxJ [b2564] and pdxA [b0052]

46. Pyridoxine 5'-phosphate oxidase, EC 1.4.3.5
   O2 + Pyridoxine 5'-phosphate ⇌ Hydrogen peroxide + Pyridoxal 5'-phosphate  (cytosol)
   Genes: pdxH [b1638]

47. Alanine transaminase
   L-Alanine + Pyridoxal 5'-phosphate → Pyridoxamine 5'-phosphate + Pyruvate  (cytosol)
   Genes: glyA [b2551]

48. Hypothetical enyme, EC 3.1.3.74
   H2O + Pyridoxamine 5'-phosphate → Phosphate + Pyridoxamine  (cytosol)

49. Pyridoxamine kinase, EC 2.7.1.35
   ATP + Pyridoxamine → ADP + H+ + Pyridoxamine 5'-phosphate  (cytosol)
   Genes: pdxK [b2418]

50. Pyridoxamine 5'-phosphate oxidase, EC 1.4.3.5
   H2O + O2 + Pyridoxamine 5'-phosphate → Hydrogen peroxide + Ammonium + Pyridoxal 5'-phosphate  (cytosol)
   Genes: pdxH [b1638]

51. D-alanine transaminase
   D-Alanine + Pyridoxal 5'-phosphate → Pyridoxamine 5'-phosphate + Pyruvate  (cytosol)
   Genes: glyA [b2551]

52. Pyridoxal 5-phosphate phosphatase, EC 3.1.3.74
   H2O + Pyridoxal 5'-phosphate → Phosphate + Pyridoxal  (cytosol)

53. Pyridoxal kinase, EC 2.7.1.35
   ATP + Pyridoxal → ADP + H+ + Pyridoxal 5'-phosphate  (cytosol)
   Genes: pdxY [b1636] or pdxK [b2418]

54. Pyridoxine 5-phosphate phosphatase, EC 3.1.3.74
   H2O + Pyridoxine 5'-phosphate → Phosphate + Pyridoxine  (cytosol)

55. Pyridoxine kinase, EC 2.7.1.35
   ATP + Pyridoxine → ADP + H+ + Pyridoxine 5'-phosphate  (cytosol)
   Genes: pdxK [b2418]

56. Thiazole phosphate synthesis
   ATP + L-Cysteine + 1-deoxy-D-xylulose 5-phosphate + L-Tyrosine → 4-Hydroxy-benzyl alcohol + 4-Methyl-5-(2-phosphoethyl)-thiazole + L-Alanine + AMP + CO2 + H2O + H+ + Diphosphate  (cytosol)
   Genes: (thiG [b3991] and thiH [b3990]) and thiS [b4407] and thiI [b0423] and thiF [b3992] and iscS [b2530]

57. 8-amino-7-oxononanoate synthase, EC 2.3.1.47
   L-Alanine + H+ + Pimeloyl-CoA ⇌ 8-Amino-7-oxononanoate + CO2 + CoA  (cytosol)
   Genes: bioF [b0776]

58. Adenosylmethionine-8-amino-7-oxononanoate transaminase, EC 2.6.1.62
   8-Amino-7-oxononanoate + S-Adenosyl-L-methionine ⇌ S-Adenosyl-4-methylthio-2-oxobutanoate + 7,8-Diaminononanoate  (cytosol)
   Genes: bioA [b0774]

59. Dethiobiotin synthase, EC 6.3.3.3
   ATP + CO2 + 7,8-Diaminononanoate ⇌ ADP + Dethiobiotin + 3 H+ + Phosphate  (cytosol)
   Genes: bioD [b0778]

60. Biotin synthase (ala-L producing)
   L-Cysteine + Dethiobiotin ⇌ L-Alanine + Biotin + 2 H+  (cytosol)
   Genes: bioB [b0775]

61. Acyl-carrier protein synthase, EC 2.7.8.7
   Apoprotein + CoA → Acyl carrier protein + H+ + Adenosine 3',5'-bisphosphate  (cytosol)
   Genes: acpS [b2563]

62. 4-amino-4-deoxychorismate synthase, EC 2.6.1.85
   Chorismate + L-Glutamine → 4-amino-4-deoxychorismate + L-Glutamate  (cytosol)
   Genes: pabA [b3360] and pabB [b1812]

63. 4-aminobenzoate synthase, EC 4.1.3.38
   4-amino-4-deoxychorismate → 4-Aminobenzoate + H+ + Pyruvate  (cytosol)
   Genes: pabC [b1096]

64. Dihydropteroate synthase, EC 2.5.1.15
   4-Aminobenzoate + 6-hydroxymethyl-dihydropterin pyrophosphate → Dihydropteroate + H+ + Diphosphate  (cytosol)
   Genes: folP [b3177]

65. Dihydrofolate synthase, EC 6.3.2.12, 6.3.2.17
   ATP + Dihydropteroate + L-Glutamate → ADP + 7,8-Dihydrofolate + Phosphate  (cytosol)
   Genes: folC [b2315]

66. Dihydrofolate reductase, EC 1.5.1.3
   7,8-Dihydrofolate + H+ + NADPH ⇌ NADP+ + 5,6,7,8-Tetrahydrofolate  (cytosol)
   Genes: folA [b0048]

67. Gamma-glutamylcysteine synthetase, EC 6.3.2.2
   ATP + L-Cysteine + L-Glutamate → ADP + Gamma-L-Glutamyl-L-cysteine + H+ + Phosphate  (cytosol)
   Genes: gshA [b2688]

68. Glutathione synthetase, EC 6.3.2.3
   ATP + Gamma-L-Glutamyl-L-cysteine + Glycine → ADP + Reduced glutathione + H+ + Phosphate  (cytosol)
   Genes: gshB [b2947]

69. Glutathione oxidoreductase, EC 1.8.1.7
   Oxidized glutathione + H+ + NADPH ⇌ 2 Reduced glutathione + NADP+  (cytosol)
   Genes: gor [b3500]

70. Glutamyl-tRNA synthetase, EC 6.1.1.17, 6.1.1.24
   ATP + L-Glutamate + TRNA (Glu) → AMP + L-Glutamyl-tRNA(Glu) + Diphosphate  (cytosol)
   Genes: gltX [b2400]

71. Glutamyl-tRNA reductase, EC 1.2.1.70
   L-Glutamyl-tRNA(Glu) + H+ + NADPH → L-Glutamate 1-semialdehyde + NADP+ + TRNA (Glu)  (cytosol)
   Genes: hemA [b1210]

72. Glutamate-1-semialdehyde aminotransferase, EC 5.4.3.8
   L-Glutamate 1-semialdehyde → 5-Amino-4-oxopentanoate  (cytosol)
   Genes: hemL [b0154]

73. Porphobilinogen synthase, EC 4.2.1.24
   2 5-Amino-4-oxopentanoate → 2 H2O + H+ + Porphobilinogen  (cytosol)
   Genes: hemB [b0369]

74. Hydroxymethylbilane synthase, EC 2.5.1.61, 4.3.1.8
   H2O + 4 Porphobilinogen → Hydroxymethylbilane + 4 Ammonium  (cytosol)
   Genes: hemC [b3805]

75. Uroporphyrinogen-III synthase, EC 4.2.1.75
   Hydroxymethylbilane → H2O + Uroporphyrinogen III  (cytosol)
   Genes: hemD [b3804]

76. Uroporphyrinogen methyltransferase, EC 2.1.1.107
   2 S-Adenosyl-L-methionine + Uroporphyrinogen III → 2 S-Adenosyl-L-homocysteine + Dihydrosirohydrochlorin + H+  (cytosol)
   Genes: hemX [b3803] or cysG [b3368]

77. Sirohydrochlorin dehydrogenase (NAD), EC 1.3.1.76
   Dihydrosirohydrochlorin + NAD+ → H+ + NADH + Sirohydrochlorin  (cytosol)
   Genes: cysG [b3368]

78. Sirohydrochlorin ferrochelatase, EC 4.99.1.4
   Fe2+ + Sirohydrochlorin → 3 H+ + Siroheme  (cytosol)
   Genes: cysG [b3368]

79. Uroporphyrinogen decarboxylase (uroporphyrinogen III), EC 4.1.1.37
   4 H+ + Uroporphyrinogen III → 4 CO2 + Coproporphyrinogen III  (cytosol)
   Genes: hemE [b3997]

80. Coproporphyrinogen oxidase (O2 required), EC 1.3.3.3
   Coproporphyrinogen III + 2 H+ + O2 → 2 CO2 + 2 H2O + Protoporphyrinogen IX  (cytosol)
   Genes: hemF [b2436]

81. Protoporphyrinogen oxidase (aerobic), EC 1.3.3.4
   1.5 O2 + Protoporphyrinogen IX → 3 H2O + Protoporphyrin  (cytosol)
   Genes: hemG [b3850]

82. Ferrochelatase, EC 4.99.1.1
   Fe2+ + Protoporphyrin → 2 H+ + Protoheme  (cytosol)
   Genes: hemH [b0475]

83. O-Phospho-4-hydroxy-L-threonine:2-oxoglutarate aminotransferase, EC 2.6.1.52
   L-Glutamate + 2-Oxo-3-hydroxy-4-phosphobutanoate ⇌ 2-Oxoglutarate + O-Phospho-4-hydroxy-L-threonine  (cytosol)
   Genes: serC [b0907]

84. 4-Hydroxy-L-threonine synthase, EC 4.2.3.1
   H2O + O-Phospho-4-hydroxy-L-threonine → 4-Hydroxy-L-threonine + Phosphate  (cytosol)
   Genes: thrC [b0004]

85. Cobinamide adenyltransferase
   ATP + Cobinamide + H2O ⇌ Adenosyl cobinamide + Phosphate + Diphosphate  (cytosol)
   Genes: btuR [b1270]

86. Adenosyl cobinamide kinase, EC 2.7.1.156
   Adenosyl cobinamide + ATP → Adenosyl cobinamide phosphate + ADP + H+  (cytosol)
   Genes: cobU [b1993]

87. Adenosyl cobinamide phosphate guanyltransferase, EC 2.7.7.62
   Adenosyl cobinamide phosphate + GTP + H+ → Adenosine-GDP-cobinamide + Diphosphate  (cytosol)
   Genes: cobU [b1993]

88. Aspartate 1-decarboxylase, EC 4.1.1.15, 4.1.1.11
   L-Aspartate + H+ → Beta-Alanine + CO2  (cytosol)
   Genes: panD [b0131]

89. Pantothenate synthase, EC 6.3.2.1
   Beta-Alanine + ATP + (R)-Pantoate → AMP + H+ + (R)-Pantothenate + Diphosphate  (cytosol)
   Genes: panC [b0133]

90. Pantothenate kinase, EC 2.7.1.33
   ATP + (R)-Pantothenate → D-4'-Phosphopantothenate + ADP + H+  (cytosol)
   Genes: coaA [b3974]

91. Phosphopantothenate-cysteine ligase, EC 6.3.2.5
   D-4'-Phosphopantothenate + CTP + L-Cysteine → N-((R)-4-Phosphopantothenoyl)-L-cysteine + CMP + H+ + Diphosphate  (cytosol)

92. Phosphopantothenoylcysteine decarboxylase, EC 4.1.1.36
   N-((R)-4-Phosphopantothenoyl)-L-cysteine + H+ → CO2 + Pantetheine 4'-phosphate  (cytosol)

93. Pantetheine-phosphate adenylyltransferase, EC 2.7.7.3
   ATP + H+ + Pantetheine 4'-phosphate → Dephospho-CoA + Diphosphate  (cytosol)
   Genes: coaD [b3634]

94. Dephospho-CoA kinase, EC 2.7.1.24
   ATP + Dephospho-CoA → ADP + CoA + H+  (cytosol)

95. L-aspartate oxidase
   L-Aspartate + Ubiquinone-8 → Iminoaspartate + Ubiquinol-8  (cytosol)
   Genes: nadB [b2574]

96. Chorismate pyruvate lyase, EC 4.1.3.40
   Chorismate → 4-Hydroxybenzoate + Pyruvate  (cytosol)
   Genes: ubiC [b4039]

97. L-aspartate oxidase, EC 1.5.99
   L-Aspartate + Fumarate → Iminoaspartate + Succinate  (cytosol)
   Genes: nadB [b2574]

98. 3,4-Dihydroxy-2-butanone-4-phosphate synthase, EC 4.1.99.12
   D-Ribulose 5-phosphate → 3,4-dihydroxy-2-butanone 4-phosphate + Formate + H+  (cytosol)
   Genes: ribB [b3041]

99. Riboflavin synthase, EC 2.5.1.9, 2.5.1.78
   4-(1-D-Ribitylamino)-5-aminouracil + 3,4-dihydroxy-2-butanone 4-phosphate → 6,7-Dimethyl-8-(1-D-ribityl)lumazine + 2 H2O + Phosphate  (cytosol)
   Genes: ribC [b1662]

100. Riboflavin synthase, EC 2.5.1.9
   2 6,7-Dimethyl-8-(1-D-ribityl)lumazine → 4-(1-D-Ribitylamino)-5-aminouracil + Riboflavin  (cytosol)
   Genes: ribE [b0415]

101. Riboflavin kinase, EC 2.7.1.26
   ATP + Riboflavin → ADP + FMN + H+  (cytosol)
   Genes: ribF [b0025]

102. FMN adenylyltransferase, EC 2.7.7.2
   ATP + FMN + H+ → FAD + Diphosphate  (cytosol)
   Genes: ribF [b0025]

103. L-aspartate oxidase, EC 1.4.3.16
   L-Aspartate + O2 → Hydrogen peroxide + Iminoaspartate  (cytosol)
   Genes: nadB [b2574]

104. Biotin sulfoxide reductase
   D-biotin d-sulfoxide + H+ + NADH → Biotin + H2O + NAD+  (cytosol)
   Genes: bisC [b3551]

105. Biotin sulfoxide reductase, EC 1.-.-.-
   D-biotin d-sulfoxide + H+ + NADPH → Biotin + H2O + NADP+  (cytosol)
   Genes: bisC [b3551]

106. 1-Deoxy-D-xylulose kinase, EC 2.7.1
   ATP + 1-deoxy-D-xylulose → ADP + 1-deoxy-D-xylulose 5-phosphate + H+  (cytosol)
   Genes: xylB [b3564]

107. Erythrose 4-phosphate dehydrogenase, EC 1.2.1.72
   D-Erythrose 4-phosphate + H2O + NAD+ ⇌ 4-Phospho-D-erythronate + 2 H+ + NADH  (cytosol)
   Genes: epd [b2927]

108. Erythronate 4-phosphate (4per) dehydrogenase, EC 1.1.1.290
   4-Phospho-D-erythronate + NAD+ ⇌ H+ + NADH + 2-Oxo-3-hydroxy-4-phosphobutanoate  (cytosol)
   Genes: pdxB [b2320]

109. Hydroxyethylthiazole kinase, EC 2.7.1.50
   4-Methyl-5-(2-hydroxyethyl)-thiazole + ATP → 4-Methyl-5-(2-phosphoethyl)-thiazole + ADP + H+  (cytosol)
   Genes: thiM [b2104]

110. Hydroxymethylpyrimidine kinase (ATP), EC 2.7.1.49
   4-Amino-5-hydroxymethyl-2-methylpyrimidine + ATP → 4-Amino-2-methyl-5-phosphomethylpyrimidine + ADP + H+  (cytosol)
   Genes: thiD [b2103] or pdxK [b2418]

111. Isochorismate synthase, EC 5.4.4.2
   Chorismate → Isochorismate  (cytosol)
   Genes: menF [b2265] or entC [b0593]

112. Isochorismatase, EC 3.3.2.1
   H2O + Isochorismate → 2,3-Dihydro-2,3-dihydroxybenzoate + Pyruvate  (cytosol)
   Genes: entB [b0595]

113. 2,3-dihydro-2,3-dihydroxybenzoate dehydrogenase, EC 1.3.1.28
   2,3-Dihydro-2,3-dihydroxybenzoate + NAD+ ⇌ 2,3-Dihydroxybenzoate + H+ + NADH  (cytosol)
   Genes: entA [b0596]

114. 2,3-dihydroxybenzoate adenylate synthase, EC 2.7.7.58
   2,3-Dihydroxybenzoate + ATP ⇌ (2,3-Dihydroxybenzoyl)adenylate + Diphosphate  (cytosol)
   Genes: entE [b0594]

115. Enterochelin synthase
   3 (2,3-Dihydroxybenzoyl)adenylate + 3 L-seryl-AMP → 6 AMP + Enterochelin + 6 H+  (cytosol)
   Genes: entD [b0583]

116. GTP cyclohydrolase I, EC 3.5.4.16
   GTP + H2O → 2-Amino-4-hydroxy-6-(erythro-1,2,3-trihydroxypropyl)dihydropteridine triphosphate + Formate  (cytosol)
   Genes: folE [b2153]

117. Dihydroneopterin triphosphate pyrophosphatase, EC 3.6.1.67
   2-Amino-4-hydroxy-6-(erythro-1,2,3-trihydroxypropyl)dihydropteridine triphosphate + H2O → Dihydroneopterin monophosphate + H+ + Diphosphate  (cytosol)
   Genes: mutT [b0099] or nudB [b1865]

118. Dihydroneopterin monophosphate dephosphorylase, EC 3.6.1.-
   Dihydroneopterin monophosphate + H2O → Dihydroneopterin + Phosphate  (cytosol)

119. Dihydroneopterin aldolase reversible, EC 4.1.2.25
   Dihydroneopterin → 6-hydroxymethyl dihydropterin + Glycolaldehyde  (cytosol)
   Genes: folB [b3058]

120. 6-hydroxymethyl-dihydropterin pyrophosphokinase, EC 2.7.6.3
   6-hydroxymethyl dihydropterin + ATP → 6-hydroxymethyl-dihydropterin pyrophosphate + AMP + H+  (cytosol)
   Genes: folK [b0142]

121. GTP cyclohydrolase II (25drapp), EC 3.5.4.25
   GTP + 3 H2O → 2,5-Diamino-6-(ribosylamino)-4-(3H)-pyrimidinone 5'-phosphate + Formate + 2 H+ + Diphosphate  (cytosol)
   Genes: ribA [b1277]

122. Diaminohydroxyphosphoribosylaminopryrimidine deaminase (25drapp), EC 3.5.4.26
   2,5-Diamino-6-(ribosylamino)-4-(3H)-pyrimidinone 5'-phosphate + H2O + H+ → 5-Amino-6-(5'-phosphoribosylamino)uracil + Ammonium  (cytosol)
   Genes: ribD [b0414]

123. 5-amino-6-(5-phosphoribosylamino)uracil reductase, EC 1.1.1.193
   5-Amino-6-(5'-phosphoribosylamino)uracil + H+ + NADPH → 5-Amino-6-(5'-phosphoribitylamino)uracil + NADP+  (cytosol)
   Genes: ribD [b0414]

124. Pyrimidine phosphatase, EC 3.1.3.104, 3.1.3.-
   5-Amino-6-(5'-phosphoribitylamino)uracil + H2O → 4-(1-D-Ribitylamino)-5-aminouracil + Phosphate  (cytosol)

125. 3-methyl-2-oxobutanoate hydroxymethyltransferase, EC 2.1.2.11
   3-Methyl-2-oxobutanoate + H2O + 5,10-Methylenetetrahydrofolate → 2-Dehydropantoate + 5,6,7,8-Tetrahydrofolate  (cytosol)
   Genes: panB [b0134]

126. 2-dehydropantoate 2-reductase, EC 1.1.1.169
   2-Dehydropantoate + H+ + NADPH → NADP+ + (R)-Pantoate  (cytosol)
   Genes: panE [b0425] or ilvC [b3774]

127. NAD diphosphatase, EC 3.6.1.22, 3.6.1.9
   H2O + NAD+ → AMP + 2 H+ + NMN  (cytosol)
   Genes: ligA [b2411]

128. Nicotinamide-nucleotide adenylyltransferase, EC 2.7.7.18, 2.7.7.1
   ATP + H+ + NMN → NAD+ + Diphosphate  (cytosol)
   Genes: nadD [b0639]

129. Nicotinamide-nucleotide amidase, EC 3.5.1.42
   H2O + NMN → Ammonium + Nicotinate D-ribonucleotide  (cytosol)

130. NMN nucleosidase, EC 3.2.2.14
   H2O + NMN → H+ + Nicotinamide + Alpha-D-Ribose 5-phosphate  (cytosol)

131. Nicotinamidase, EC 3.5.1.19
   H2O + Nicotinamide → Nicotinate + Ammonium  (cytosol)
   Genes: pncA [b1768]

132. NAD diphosphatase (extracellular), EC 3.6.1.22, 3.6.1.9
   H2O + NAD+ → AMP + 2 H+ + NMN  (extracellular space)

133. NAD kinase, EC 2.7.1.23
   ATP + NAD+ → ADP + H+ + NADP+  (cytosol)
   Genes: nadK [b2615]

134. NADP phosphatase, EC 3.1.3.2, 3.1.3.-, 3.1.3.1
   H2O + NADP+ → NAD+ + Phosphate  (cytosol)

135. (L-seryl)adenylate synthase
   ATP + H+ + L-Serine ⇌ Diphosphate + L-seryl-AMP  (cytosol)
   Genes: entF [b0586]

Subsystem: Cofactor and Prosthetic Group Biosynthesis